Reaction: Periplasmic O antigen group O:28ab polysaccharide with a long chain length (25 repeat units) (MNXM1092310) + 24 undecaprenyl diphosphate (MNXM1364680) = 25 Cytoplasmic O antigen group O:28ab repeat unit on undecaprenyl diphosphate carrier (MNXM1094396)
Not balanced or not checked.

The same reaction in each source database:
- BiGG: 24 Undecaprenyl diphosphate + Periplasmic O antigen group O:28ab polysaccharide with a long chain length (25 repeat units) = 25 Cytoplasmic O antigen group O:28ab repeat unit on undecaprenyl diphosphate carrier

Names: O-antigen group O:28ab polymerase yielding a long O antigen chain length (25 repeat units)

Source identifiers: BiGG OA28abPL
MetaNetX MNXR159881
